denbufylline
Homo sapiens, Comparative Toxicogenomics Database, MeSH C043898

Interactions in context:
- denbufylline inhibits the reaction [Lipopolysaccharides results in increased expression of TNF protein] (PMID 8937731)
